Curated chemical-gene interactions, Comparative Toxicogenomics Database
Organism: Rattus norvegicus

Interactions in context:
- the compound inhibits the reaction [Dexamethasone results in decreased expression of ICAM1 mRNA] (PMID 11557319)
- the compound inhibits the reaction [LIF protein results in increased activity of STAT3 protein] (PMID 22905257)

Effects on cell and tissue processes:
- the compound inhibits the reaction [Dexamethasone results in decreased neutrophil extravasation], in Kidney (PMID 11557319)

Compound: oxyhyponitrite (MeSH C021229)
